MNXR153084: 3alpha,7alpha-dihydroxy-5beta-cholanoyl-CoA:taurine N-choloyltransferase

Reaction: chenodeoxycholoyl-CoA (MNXM1103837) + taurine (MNXM282) = H(+) (MNXM1) + CoA (MNXM727276) + taurochenodeoxycholate (MNXM731821)
Mass and charge balanced.
Compounds:
- chenodeoxycholoyl-CoA (MNXM1103837; chebi:62989), C45H70N7O19P3S, charge -4, SMILES C[C@H](CCC(=O)SCCNC(=O)CCNC(=O)[C@H](O)C(C)(C)COP(=O)([O-])OP(=O)([O-])OC[C@H]1O[C@@H](N2C=NC3=C2N=CN=C3N)[C@H](O)[C@@H]1OP(=O)([O-])[O-])[C@H]1CC[C@H]2[C@@H]3[C@H](O)C[C@@H]4C[C@H](O)CC[C@]4(C)[C@H]3CC[C@]12C
- taurine (MNXM282; chebi:507393), C2H7NO3S, charge 0, SMILES [NH3+]CCS(=O)(=O)[O-]
- H(+) (MNXM1; mnx:PROTON), H, charge 1, SMILES [H+]
- CoA (MNXM727276; chebi:57287), C21H32N7O16P3S, charge -4, SMILES CC(C)(COP(=O)([O-])OP(=O)([O-])OC[C@H]1O[C@@H](N2C=NC3=C2N=CN=C3N)[C@H](O)[C@@H]1OP(=O)([O-])[O-])[C@@H](O)C(=O)NCCC(=O)NCCS
- taurochenodeoxycholate (MNXM731821; chebi:9407), C26H44NO6S, charge -1, SMILES C[C@H](CCC(=O)NCCS(=O)(=O)[O-])[C@H]1CC[C@H]2[C@@H]3[C@H](O)C[C@@H]4C[C@H](O)CC[C@]4(C)[C@H]3CC[C@]12C
EC numbers: 2.3.1.65 (bile acid-CoA:amino acid N-acyltransferase)

The same reaction in each source database:
- KEGG R08745 (3alpha,7alpha-dihydroxy-5beta-cholanoyl-CoA:taurine N-choloyltransferase; chenodeoxycholoyl-CoA:taurine N-chenodeoxycholoyltransferase): Chenodeoxycholoyl-CoA + Taurine <=> Taurochenodeoxycholate + CoA
- MetaCyc RXN-9852: chenodeoxycholoyl-CoA + taurine => H+ + taurochenodeoxycholate + coenzyme A
- Rhea 49784: chenodeoxycholoyl-CoA + taurine = taurochenodeoxycholate + CoA + H(+)
- SABIO-RK 10188: Taurine + Chenodeoxycholoyl-CoA = Coenzyme A + Taurochenodeoxycholate
- ModelSEED rxn14228 (3alpha,7alpha-dihydroxy-5beta-cholanoyl-CoA:taurine N-choloyltransferase; 3alpha,7alpha-dihydroxy-5beta-cholanoyl-CoA:taurineN-choloyltransferase; R08745; chenodeoxycholoyl-CoA:taurine N-chenodeoxycholoyltransferase): Taurine + Chenodeoxycholoyl-CoA = CoA + H+ + Taurochenodeoxycholate
- ModelSEED rxn25892 (RXN-9852.x; 3alpha,7alpha-dihydroxy-5beta-cholanoyl-CoA:taurine N-choloyltransferase; 3alpha,7alpha-dihydroxy-5beta-cholanoyl-CoA:taurineN-choloyltransferase; chenodeoxycholoyl-CoA:taurine N-chenodeoxycholoyltransferase): Taurine + Chenodeoxycholoyl-CoA = CoA + H+ + Taurochenodeoxycholate
- VMH RE1845C: Taurine + chenodeoxycholoyl coenzyme a => Coenzyme A + taurochenodeoxycholate
- VMH RE1845X: Taurine + chenodeoxycholoyl coenzyme a => Coenzyme A + taurochenodeoxycholate
